Pathway: LPS lipid A biosynthesis
Organism: Bifidobacterium longum subsp. infantis (strain ATCC 15697 / DSM 20088 / JCM 1222 / NCTC 11817 / S12)

Class: Bacterial outer membrane biogenesis

Member: Bifunctional protein GlmU, gene glmU (Blon_1727), UniProt B7GSX2, EC 2.7.7.23, 2.3.1.157
  alpha-D-glucosamine 1-phosphate + acetyl-CoA = N-acetyl-alpha-D-glucosamine 1-phosphate + CoA + H(+) [RHEA:13725]
  N-acetyl-alpha-D-glucosamine 1-phosphate + UTP + H(+) = UDP-N-acetyl-alpha-D-glucosamine + diphosphate [RHEA:13509]
  Cofactors: Mg(2+)
  Location: Cytoplasm
  Evidence for the pathway: by sequence model
